Alteration of the IFN-Pathway by Human Papillomavirus Proteins: Antiviral Immune Response Evasion Mechanism
Alteration of the IFN-Pathway by Human Papillomavirus Proteins: Antiviral Immune Response Evasion Mechanism. Leonardo Josué Castro-Muñoz, et al. Biomedicines. 2022 Nov;10(11):2965. PMC9687819, F2

Activation of the IFN pathway. Within types I and III, there are multiple IFNs; within type II, there is a single IFN. Each type has a different heterodimeric cell surface receptor: type I IFNs bind to the IFNAR receptor complex (composed of IFNAR1 and IFNAR2); type III IFNs bind to the IFNLR receptor complex (composed of IFNLR1 and IL-10Rβ). Binding of IFN to its receptor complex results in cross-phosphorylation of JAK1 and TYK2 in the cytoplasmic domains of the receptor subunits. This triggers the phosphorylation of STAT1 and STAT2. After phosphorylation, STATs form various complexes that translocate to the nucleus, where they bind to IFN-stimulated response elements (ISREs) or gamma-activated sequences (GAS) on ISG promoters. Binding to these promoter elements results in the transcription of hundreds of genes involved in the antiviral response, including OAS1, -2, -3, RSAD2, CGAS, IFITMs (-1, -2, -3, -5) and IFI6, among others, which will control the infectious process. Figure created using BioRENDER.com.

Automatic matches of the figure's words to Homo sapiens gene names (unchecked): JAK1, STAT1, IRF9, IFNK, TYK2, STAT2, OAS1, RSAD2, CGAS, JAK2
